Regulon: PyrR regulon
Organism: Corynebacterium efficiens YS-314
Source: RegPrecise 3
Regulator type: RNA regulatory element
Size: 6 genes in 1 operons
Method: comparative genomics reconstruction; positions are relative to the first gene's start codon
Biological process: Pyrimidine metabolism
Effector: PyrR
Regulator family: RF00515
Regulog: PyrR - Corynebacteriaceae

Regulated operons:
Operon pyrR-pyrB-pyrC-carA-carB-pyrF
  Element: GACATCCTTTAACGG... at -46 (score 19.2)
  pyrR (CE1733): Uracil phosphoribosyltransferase (EC 2.4.2.9) / Pyrimidine operon regulatory protein PyrR
  pyrB (CE1732): Aspartate carbamoyltransferase (EC 2.1.3.2)
  pyrC (CE1731): Dihydroorotase (EC 3.5.2.3)
  carA (CE1730): Carbamoyl-phosphate synthase small chain (EC 6.3.5.5)
  carB (CE1729): Carbamoyl-phosphate synthase large chain (EC 6.3.5.5)
  pyrF (CE1728): Orotidine 5'-phosphate decarboxylase (EC 4.1.1.23)
